Reaction: Guaethol + GcoA <-> Enzyme-ligand complex (SABIO-RK)

Amycolatopsis sp.: With reduced flavin or flavoprotein as one donor, and incorporation of one atom of oxygen (EC 1.14.14), gcoA (P0DPQ7). Source: A promiscuous cytochrome P450 aromatic O-demethylase for lignin bioconversion (PMID 29950589).
  Guaethol + GcoA => Enzyme-ligand complex